Transport, extracellular in Homo sapiens (part 13 of 15)
Subsystem of Swainston2016 - Reconstruction of human metabolic network (Recon 2.2) (BioModels MODEL1603150001), a genome-scale metabolic model of Homo sapiens. It holds 1472 reactions and 242 genes.

1125. 24,25-Dihydroxyvitamin D2 transport from cytoplasm
   24R,25-Dihyoxyvitamin D2 [cytoplasm] -> 24R,25-Dihyoxyvitamin D2 [extracellular space]

1126. 24,25-Dihydroxyvitamin D3 transport from cytoplasm
   (24R)-24,25-dihydroxycalciol [cytoplasm] -> (24R)-24,25-dihydroxycalciol [extracellular space]

1127. xenobiotic transport
   2-hydroxy-4-nitrophenolate [extracellular space] <-> 2-hydroxy-4-nitrophenolate [cytoplasm]
   Note: unknown mechanism, related cyp P450 metabolism reactions NJ. Steriods transported by free diffusion

1128. 25-hydroxyvitamin D2 transport in cytoplasm
   25-Hydroxyvitamin D2 [extracellular space] -> 25-Hydroxyvitamin D2 [cytoplasm]
   Evidence: PMID 12045394
   Note: is found in blood --> subsequently has to be transported but how? based on Vitamins, G.F.M. Ball,2004, Blackwell publishing, 1st ed (book) pg.193 IT. Biochemicql

1129. vitamin D transport by magalin and cubulin
   calcidiol [extracellular space] -> calcidiol [cytoplasm]
   Genes: CUBN [HGNC:2548] and GC [HGNC:4187] and LRP2 [HGNC:6694]
   Evidence: PMID 12401836, 15951480, 19646505, 24653705
   Note: DBP has higher affinity for 25(OH)D than for D3 (G.F.M. Ball (2006) Vitamins their role in the human body, Blackwell publishing, chapter 8, page 195-196). 25(OH) D binds DBP and is then recruited by magalin and cubilin for further hydroxylation in kidney

1130. 2-methylcitrate transport via diffusion
   2-methylcitrate(3-) [cytoplasm] <-> 2-methylcitrate(3-) [extracellular space]
   Evidence: PMID 426765

1131. 3,4-Dihydroxyphenylethyleneglycol transport (diffusion)
   3,4-dihydroxyphenylethyleneglycol [cytoplasm] <-> 3,4-dihydroxyphenylethyleneglycol [extracellular space]
   Evidence: PMID 7473774

1132. 3-amino-isobutyrate transport
   (S)-3-aminoisobutyric acid [cytoplasm] -> (S)-3-aminoisobutyric acid [extracellular space]

1133. 3MLDA extracellular transport via diffusion
   1-methyl-4-imidazoleacetic acid [cytoplasm] <-> 1-methyl-4-imidazoleacetic acid [extracellular space]
   Evidence: PMID 11411609

1134. xenobiotic transport
   4-hydroxydebrisoquin [extracellular space] <-> 4-hydroxydebrisoquin [cytoplasm]
   Note: unknown mechanism, related cyp P450 metabolism reactions NJ

1135. 4-methylpentanal transport
   4-methylpentanal [cytoplasm] <-> 4-methylpentanal [extracellular space]
   Evidence: PMID 8428987

1136. xenobiotic transport
   4-hydroxytolbutamide [extracellular space] <-> 4-hydroxytolbutamide [cytoplasm]
   Note: unknown mechanism, related cyp P450 metabolism reactions NJ

1137. xenobiotic transport
   4-nitrophenyl hydrogen sulfate [extracellular space] <-> 4-nitrophenyl hydrogen sulfate [cytoplasm]
   Evidence: PMID 9344226
   Note: unknown mechanism, related cyp P450 metabolism reactions NJ. Biochemical, Rat

1138. xenobiotic transport
   4-nitrophenolate [extracellular space] <-> 4-nitrophenolate [cytoplasm]
   Evidence: PMID 8385949, 9219629
   Note: unknown mechanism, related cyp P450 metabolism reactions NJ. Physiological, Rat

1139. 4-Pyridoxal secretion
   H2O [cytoplasm] + ATP(4-) [cytoplasm] + 4-pyridoxate [cytoplasm] -> ADP(3-) [cytoplasm] + H+ [cytoplasm] + phosphate [cytoplasm] + 4-pyridoxate [extracellular space]
   Evidence: PMID 6380540
   Note: IT Reaction correct??? (active transport)

1140. glucuronidated compound transport
   H2O [cytoplasm] + ATP(4-) [cytoplasm] + 5alpha-Dihydrotestosterone glucuronide [cytoplasm] -> ADP(3-) [cytoplasm] + H+ [cytoplasm] + phosphate [cytoplasm] + 5alpha-Dihydrotestosterone glucuronide [extracellular space]
   Genes: ABCC1 [HGNC:51]
   Note: presumed MDR transporter NJ. Physiological

1141. sulfonated testosterone transport
   5alpha-Dihydrotestosterone sulfate [cytoplasm] <-> 5alpha-Dihydrotestosterone sulfate [extracellular space]
   Note: unknown mechanism - presumed excretion of sulfonated testosterone NJ

1142. 5 alpha dihydrotesterone transport
   17beta-hydroxy-5alpha-androstan-3-one [extracellular space] <-> 17beta-hydroxy-5alpha-androstan-3-one [cytoplasm]
   Evidence: PMID 12770731
   Note: specific mechanism not known, proton dependence for trans-mit transport has been suggested, however directionality and stoichiometry has not yet been elucidated. see PMID: 12770731 and others NJ

1143. 5-formyltetrahydrofolate transport via anion exchange
   H2O [cytoplasm] + (6S)-5-formyltetrahydrofolate(2-) [extracellular space] <-> (6S)-5-formyltetrahydrofolate(2-) [cytoplasm] + H2O [extracellular space]
   Genes: SLC19A1 [HGNC:10937]
   Evidence: PMID 11375437, 14770311

1144. xenobiotic transport
   5 hydroxy omeprazole [extracellular space] <-> 5 hydroxy omeprazole [cytoplasm]
   Note: unknown mechanism, related cyp P450 metabolism reactions NJ

1145. 5-hydroxy-L-tryptophan secretion via secretory vesicle (ATP driven)
   H2O [cytoplasm] + ATP(4-) [cytoplasm] + 5-hydroxy-L-tryptophan [cytoplasm] -> ADP(3-) [cytoplasm] + H+ [cytoplasm] + phosphate [cytoplasm] + 5-hydroxy-L-tryptophan [extracellular space]
   Genes: SLC18A1 [HGNC:10934] or SLC18A2 [HGNC:10935]
   Evidence: PMID 12827358, 15383652
   Note: SAB This reaction represents the ATP driven secretion of 5htrp from the cell. It leaves out the vesicle because that is not a compartment. ATP:H ratio is assumed as 1:3 for vacuolar ATPase and substrate:h ratio is 1:2. This gives a 3:2 ratio for substrate:ATP

1146. hydroxylated testosterone transport
   6beta-hydroxytestosterone [cytoplasm] <-> 6beta-hydroxytestosterone [extracellular space]
   Note: unknown mechanism, inactivated testosterone needs to be exported NJ

1147. L-arabinitol transport via passive diffusion
   L-arabinitol [cytoplasm] -> L-arabinitol [extracellular space]
   Evidence: PMID 15234337

1148. acetaldehyde reversible transport
   acetaldehyde [extracellular space] <-> acetaldehyde [cytoplasm]

1149. acetyl-coa transport
   acetyl-CoA(4-) [cytoplasm] <-> acetyl-CoA(4-) [Golgi apparatus]
   Genes: SLC33A1 [HGNC:95]
   Evidence: PMID 12739170
   Note: transport between cytosol and Golgi/ER presumed presumed facilitated transport, but unknown co-substrates, see PMID: 12739170, Hirabayashi et al NJ

1150. acetone transport via proton symport
   H+ [extracellular space] + Acetone [extracellular space] <-> H+ [cytoplasm] + Acetone [cytoplasm]
   Genes: SLC16A1 [HGNC:10922] or SLC16A3 [HGNC:10924] or SLC16A7 [HGNC:10928]
   Evidence: PMID 10510291, 11101640, 12739169, 7835905, 8476015, 9425115, 9508842, 9649795, 9786900, 9824713

1151. blood group intracellular transport
   alpha-GalNAc-(1->3)-[alpha-Fuc-(1->2)]-beta-Gal-(1->3)-alpha-GalNAc-(1->3)-[alpha-Fuc-(1->2)]-beta-Gal-(1->4)-beta-GlcNAc-(1->3)-beta-Gal-(1->4)-beta-Glc-(1->1')-Cer [extracellular space] <-> alpha-GalNAc-(1->3)-[alpha-Fuc-(1->2)]-beta-Gal-(1->3)-alpha-GalNAc-(1->3)-[alpha-Fuc-(1->2)]-beta-Gal-(1->4)-beta-GlcNAc-(1->3)-beta-Gal-(1->4)-beta-Glc-(1->1')-Cer [cytoplasm]
   Note: unknown mechanism, however these blood groups need to make it to the extracellular surface of cells NJ

1152. blood group intracellular transport
   Type IIIAb [extracellular space] <-> Type IIIAb [cytoplasm]
   Note: unknown mechanism, however these blood groups need to make it to the extracellular surface of cells NJ

1153. acn13acngalgbside hs transport
   sialyl (1,3) sialyl (2,6) galactosylgloboside [cytoplasm] <-> sialyl (1,3) sialyl (2,6) galactosylgloboside [extracellular space]
   Evidence: PMID 8206147
   Note: unknown mechanism for transport - intracellular transport occurs, most details are unknown - see for example Varki glycobiology text or numerous reviews (PMID: 8206147) - extracellular transport is also made available since metabolites can get to outer plasma membrane NJ

1154. acn23acngalgbside transport
   sialyl (2,3) sialyl (2,6) galactosylgloboside [cytoplasm] <-> sialyl (2,3) sialyl (2,6) galactosylgloboside [extracellular space]
   Evidence: PMID 8206147
   Note: unknown mechanism for transport - intracellular transport occurs, most details are unknown - see for example Varki glycobiology text or numerous reviews (PMID: 8206147) - extracellular transport is also made available since metabolites can get to outer plasma membrane NJ

1155. blood group intracellular transport
   3,8-LD1 [extracellular space] <-> 3,8-LD1 [cytoplasm]
   Note: unknown mechanism, however these blood groups need to make it to the extracellular surface of cells NJ

1156. acnacngalgbside hs transport
   disialyl galactosylgloboside [cytoplasm] <-> disialyl galactosylgloboside [extracellular space]
   Evidence: PMID 8206147
   Note: unknown mechanism for transport - intracellular transport occurs, most details are unknown - see for example Varki glycobiology text or numerous reviews (PMID: 8206147) - extracellular transport is also made available since metabolites can get to outer plasma membrane NJ

1157. blood group intracellular transport
   VI3NeuAc-nLc6Cer [extracellular space] <-> VI3NeuAc-nLc6Cer [cytoplasm]
   Note: unknown mechanism, however these blood groups need to make it to the extracellular surface of cells NJ

1158. adenine reversible transport, cytosol
   adenine [extracellular space] <-> adenine [cytoplasm]
   Genes: SLC29A2 [HGNC:11004]
   Evidence: PMID 12006583, 12838422

1159. ADPribose transport
   ADP-D-ribose(2-) [extracellular space] -> ADP-D-ribose(2-) [cytoplasm]
   Genes: CD38 [HGNC:1667]
   Evidence: PMID 8394137

1160. Adrenaline secretion via secretory vesicle (ATP driven)
   H2O [cytoplasm] + ATP(4-) [cytoplasm] + adrenaline [cytoplasm] -> ADP(3-) [cytoplasm] + H+ [cytoplasm] + phosphate [cytoplasm] + adrenaline [extracellular space]
   Genes: SLC18A1 [HGNC:10934] or SLC18A2 [HGNC:10935]
   Evidence: PMID 12827358, 15383652
   Note: SAB This reaction represents the ATP driven secretion of adrnl from the cell. It leaves out the vesicle because that is not a compartment. ATP:H ratio is assumed as 1:3 for vacuolar ATPase and substrate:h ratio is 1:2. This gives a 3:2 ratio for substrate:ATP

1161. xenobiotic transport
   aflatoxin B1 [extracellular space] <-> aflatoxin B1 [cytoplasm]
   Note: unknown mechanism, related cyp P450 metabolism reactions NJ

1162. glucuronidated compound transport
   H2O [cytoplasm] + ATP(4-) [cytoplasm] + 3alpha-hydroxy-5beta-androstan-17-one 3-glucosiduronic acid [cytoplasm] -> ADP(3-) [cytoplasm] + H+ [cytoplasm] + phosphate [cytoplasm] + 3alpha-hydroxy-5beta-androstan-17-one 3-glucosiduronic acid [extracellular space]
   Genes: ABCC1 [HGNC:51]
   Note: for MDR transport NJ

1163. 1-alkyl 2-acylglycerol 3-phosphocholine transport, EC 4.1.1.21
   1-alkyl-sn-glycero-3-phosphocholine [extracellular space] <-> 1-alkyl-sn-glycero-3-phosphocholine [cytoplasm]
   Evidence: PMID 2004782, 2253271, 8106516

1164. aldosterone transport
   aldosterone [cytoplasm] <-> aldosterone [extracellular space]
   Note: specific mechanism not known NJ

1165. glucuronidated compound transport
   H2O [cytoplasm] + ATP(4-) [cytoplasm] + androsterone 3-glucosiduronic acid [cytoplasm] -> ADP(3-) [cytoplasm] + H+ [cytoplasm] + phosphate [cytoplasm] + androsterone 3-glucosiduronic acid [extracellular space]
   Genes: ABCC1 [HGNC:51]
   Note: for MDR transport mechanism NJ

1166. androsterone transport
   androsterone [extracellular space] <-> androsterone [cytoplasm]
   Evidence: PMID 12770731
   Note: specific mechanism not known, proton dependence for trans-mit transport has been suggested, however directionality and stoichiometry has not yet been elucidated. see PMID: 12770731 and others NJ

1167. xenobiotic transport
   antipyrine [extracellular space] <-> antipyrine [cytoplasm]
   Note: unknown mechanism, related cyp P450 metabolism reactions NJ

1168. xenobiotic transport
   alpha-pinene oxide [extracellular space] <-> alpha-pinene oxide [cytoplasm]
   Note: unknown mechanism, xenobiotic transport (original and metabolized) NJ

1169. xenobiotic transport
   (+)-alpha-pinene [extracellular space] <-> (+)-alpha-pinene [cytoplasm]
   Note: unknown mechanism, xenobiotic transport (original and metabolized) NJ

1170. hydroxyprogesterone transport
   (20S)-20-hydroxypregn-4-en-3-one [extracellular space] <-> (20S)-20-hydroxypregn-4-en-3-one [cytoplasm]
   Note: unknown mechanism NJ

1171. Aquacob(III)alamin uptake
   aquacob(III)alamin [extracellular space] -> aquacob(III)alamin [cytoplasm]
   Evidence: PMID 14633777
   Note: IT Cobalamin is normally bound to a transcobalami (I-III). Uptake is normally via endocytoces (via lysosome). It is thought that the accobal is release from lysosome in unbounded form but references are contradictory.

1172. L-arabinoase extracellular transport
   L-arabinose [extracellular space] <-> L-arabinose [cytoplasm]
   Evidence: PMID 12359133, 15234337, 2167807

1173. alpha-tocotrienol (Vit. E) transport
   alpha-tocotrienol [extracellular space] -> alpha-tocotrienol [cytoplasm]

1174. beta-Tocopherol (Vit. E) transport
   beta-tocopherol [extracellular space] -> beta-tocopherol [cytoplasm]

1175. benzoate transport (diffusion)
   benzoate [extracellular space] <-> benzoate [cytoplasm]

1176. cAMP transport (ATP-dependent)
   H2O [cytoplasm] + ATP(4-) [cytoplasm] + 3',5'-cyclic AMP(1-) [cytoplasm] -> ADP(3-) [cytoplasm] + H+ [cytoplasm] + phosphate [cytoplasm] + 3',5'-cyclic AMP(1-) [extracellular space]
   Genes: ABCC11 [HGNC:14639] or ABCC4 [HGNC:55] or ABCC5 [HGNC:56]
   Evidence: PMID 12764137, 15537867, 17092765, 21182469, 24653705
   Note: CAMPt rxn in Recon 1 should be modified for its GPR. It is shown that ABCC11 or MRP8 is not only able to catalyze the ATP-energized transport of cyclic nucleotides but also that it is able to mediate the transport of a range of lipophilic anions, includ

1177. beta-carotene transport via diffusion
   beta-carotene [extracellular space] <-> beta-carotene [cytoplasm]
   Evidence: PMID 1503811

1178. xenobiotic transport
   (-)-trans-carveol [extracellular space] <-> (-)-trans-carveol [cytoplasm]
   Note: unknown mechanism, xenobiotic transport (original and metabolized) NJ

1179. Cys-Gly transport in via proton symport
   2 H+ [extracellular space] + L-cysteinylglycine [extracellular space] -> 2 H+ [cytoplasm] + L-cysteinylglycine [cytoplasm]
   Genes: SLC15A2 [HGNC:10921]
   Evidence: PMID 12905028

1180. cGMP transport (ATP-dependent)
   H2O [cytoplasm] + ATP(4-) [cytoplasm] + 3',5'-cyclic GMP(1-) [cytoplasm] -> ADP(3-) [cytoplasm] + H+ [cytoplasm] + phosphate [cytoplasm] + 3',5'-cyclic GMP(1-) [extracellular space]
   Genes: ABCC11 [HGNC:14639] or ABCC4 [HGNC:55] or ABCC5 [HGNC:56]
   Evidence: PMID 12764137, 15537867, 17092765, 21182469, 24653705
   Note: CGMPt rxn in Recon 1 should be modified for its GPR. It is shown that ABCC11 or MRP8 is not only able to catalyze the ATP-energized transport of cyclic nucleotides but also that it is able to mediate the transport of a range of lipophilic anions, includ

1181. cholesterol efflux (ATP depedent)
   H2O [cytoplasm] + ATP(4-) [cytoplasm] + cholesterol [cytoplasm] -> ADP(3-) [cytoplasm] + H+ [cytoplasm] + phosphate [cytoplasm] + cholesterol [extracellular space]
   Genes: (ABCG5 [HGNC:13886] and ABCG8 [HGNC:13887]) or ABCA1 [HGNC:29]
   Evidence: PMID 15992510, 18692849, 18850127, 20454462, 24653705
   Note: ABCG5 and ABCG8 are heterodimers, expressed in the enterocytes, involved in the efflux of the cholesterol from small intestine (i.e. Enterocytes) into the luminal cells of the small intestine, to reduce cholesterol uptake.

1182. fatty acid transport via diffusion
   (7Z,10Z,13Z,16Z,19Z)-docosapentaenoic acid [extracellular space] <-> (7Z,10Z,13Z,16Z,19Z)-docosapentaenoic acid [cytoplasm]
   Evidence: PMID 11788354, 12864740

1183. CO2 transporter via diffusion
   CO2 [extracellular space] <-> CO2 [cytoplasm]
   Note: tv renamed from CO2TPr to CO2t NCD

1184. CO transporter via diffusion
   carbon monoxide [cytoplasm] <-> carbon monoxide [extracellular space]

1185. xenobiotic transport
   Coumarin; 2H-1-Benzopyran-2-one [extracellular space] <-> Coumarin; 2H-1-Benzopyran-2-one [cytoplasm]
   Note: unknown mechanism, related cyp P450 metabolism reactions NJ

1186. crmp hs transport
   N-acylsphingosine 1-phosphate(2-) [cytoplasm] <-> N-acylsphingosine 1-phosphate(2-) [extracellular space]
   Evidence: PMID 15585321
   Note: unknown mechanism for transport, may be vesicular/caveolar/other ... intracellular transport and extracellular export mechanisms must exist - see for example: PMID: 15585321 NJ

1187. cortisol transport
   cortisol [extracellular space] <-> cortisol [cytoplasm]

1188. corticosterone  transport
   corticosterone [extracellular space] <-> corticosterone [cytoplasm]

1189. cytosine transport via facilated diffusion
   cytosine [extracellular space] <-> cytosine [cytoplasm]
   Genes: SLC29A2 [HGNC:11004]
   Evidence: PMID 12006583, 12838422

1190. chondroitin sulfate A transport, golgi to extracellular
   chondroitin sulfate A (GalNAc4S-GlcA) proteoglycan [Golgi apparatus] -> chondroitin sulfate A (GalNAc4S-GlcA) proteoglycan [extracellular space]

1191. chondroitin sulfate B transport, golgi to extracellular
   chondroitin sulfate B / dermatan sulfate (IdoA2S-GalNAc4S) proteoglycan [Golgi apparatus] -> chondroitin sulfate B / dermatan sulfate (IdoA2S-GalNAc4S) proteoglycan [extracellular space]

1192. chondroitin sulfate C transport, golgi to extracellular
   chondroitin sulfate C (GalNAc6S-GlcA) proteoglycan [Golgi apparatus] -> chondroitin sulfate C (GalNAc6S-GlcA) proteoglycan [extracellular space]

1193. chondroitin sulfate D transport, golgi to extracellular
   chondroitin sulfate D (GlcNAc6S-GlcA2S) proteoglycan [Golgi apparatus] -> chondroitin sulfate D (GlcNAc6S-GlcA2S) proteoglycan [extracellular space]

1194. chondroitin sulfate E transport, golgi to extracellular
   chondroitin sulfate E (GalNAc4,6diS-GlcA) proteoglycan [Golgi apparatus] -> chondroitin sulfate E (GalNAc4,6diS-GlcA) proteoglycan [extracellular space]

1195. Cyanide transport via diffusion (extracellular to cytosol)
   hydrogen cyanide [extracellular space] <-> hydrogen cyanide [cytoplasm]
   Note: assumed to be readily diffusible MM

1196. D-3-amino-isobutyrate transport
   (R)-3-aminoisobutyric acid [cytoplasm] -> (R)-3-aminoisobutyric acid [extracellular space]

1197. diacylglycerol transport, EC 2.7.1.107
   diglyceride [extracellular space] <-> diglyceride [cytoplasm]

1198. fatty acid transport via diffusion
   (4Z,7Z,10Z,13Z,16Z)-docosa-4,7,10,13,16-pentaenoic acid [extracellular space] <-> (4Z,7Z,10Z,13Z,16Z)-docosa-4,7,10,13,16-pentaenoic acid [cytoplasm]
   Evidence: PMID 11788354, 12864740

1199. debrisoquine uniport
   debrisoquin [extracellular space] <-> debrisoquin [cytoplasm]
   Genes: SLC22A2 [HGNC:10966]
   Evidence: PMID 12827517, 12883891, 9187257
   Note: electrogenic, Na indepdendent & rev NJ

1200. dehydroascorbate transport (uniport)
   dehydroascorbide(1-) [extracellular space] <-> dehydroascorbide(1-) [cytoplasm]
   Genes: SLC2A1 [HGNC:11005] or SLC2A3 [HGNC:11007] or SLC2A4 [HGNC:11009]
   Evidence: PMID 10421229, 12750891, 15705056, 2656669, 3170580, 8504756, 9230074

1201. digalsgalside hs transport
   Digalactosylceramidesulfate [cytoplasm] <-> Digalactosylceramidesulfate [extracellular space]
   Evidence: PMID 8206147
   Note: unknown mechanism for transport - intracellular transport occurs, most details are unknown - see for example Varki glycobiology text or numerous reviews (PMID: 8206147) - extracellular transport is also made available since metabolites can get to outer plasma membrane NJ

1202. deoxyinosine transport via diffusion
   2'-deoxyinosine [extracellular space] <-> 2'-deoxyinosine [cytoplasm]
   Genes: SLC29A2 [HGNC:11004]
   Evidence: PMID 10899995

1203. D-lactate transport via proton symport
   H+ [extracellular space] + (R)-lactate [extracellular space] <-> H+ [cytoplasm] + (R)-lactate [cytoplasm]
   Genes: SLC16A1 [HGNC:10922] or SLC16A3 [HGNC:10924] or SLC16A7 [HGNC:10928] or SLC16A8 [HGNC:16270]
   Evidence: PMID 10493836, 10510291, 11101640, 12739169, 7835905, 8476015, 9425115, 9508842, 9649795, 9786900, 9824713

1204. xenobiotic transport
   edaravone [extracellular space] <-> edaravone [cytoplasm]
   Note: unknown mechanism, related cyp P450 metabolism reactions NJ

1205. 2,6 dimethylheptanoyl carnitine transport
   2,6 dimethylheptanoyl carnitine [cytoplasm] <-> 2,6 dimethylheptanoyl carnitine [extracellular space]
   Evidence: PMID 9299016, 9819701
   Note: unknown mechanism for transport -see PMID 9299016, identifies 2,6-dimethylheptanoyl carnitine in the urine! NJ

1206. Dopamine 3-0-sulfate transport (diffusion)
   dopamine 3-O-sulfate [cytoplasm] -> dopamine 3-O-sulfate [extracellular space]
   Note: SAB excretion of dopamine sulfate

1207. deoxyribose transport via diffusion
   2-deoxy-D-ribose [extracellular space] <-> 2-deoxy-D-ribose [cytoplasm]
   Evidence: PMID 9693094

1208. deoxyuridine transport via diffusion
   2'-deoxyuridine [extracellular space] <-> 2'-deoxyuridine [cytoplasm]
   Genes: SLC29A2 [HGNC:11004]
   Evidence: PMID 10899995

1209. xenobiotic transport
   aflatoxin B1 exo-8,9-epoxide [extracellular space] <-> aflatoxin B1 exo-8,9-epoxide [cytoplasm]
   Note: unknown mechanism, related cyp P450 metabolism reactions NJ

1210. xenobiotic transport
   hydroxylated ebastine [extracellular space] <-> hydroxylated ebastine [cytoplasm]
   Note: unknown mechanism, related cyp P450 metabolism reactions NJ

1211. xenobiotic transport
   Ebastine [extracellular space] <-> Ebastine [cytoplasm]
   Note: unknown mechanism, related cyp P450 metabolism reactions NJ

1212. fatty acid transport via diffusion
   icosatetraenoic acid [extracellular space] <-> icosatetraenoic acid [cytoplasm]
   Evidence: PMID 11788354, 12864740

1213. estradiol transport
   17beta-estradiol [extracellular space] <-> 17beta-estradiol [cytoplasm]

1214. glucuronidated compound transport
   H2O [cytoplasm] + ATP(4-) [cytoplasm] + 16-Glucuronide-estriol [cytoplasm] -> ADP(3-) [cytoplasm] + H+ [cytoplasm] + phosphate [cytoplasm] + 16-Glucuronide-estriol [extracellular space]
   Genes: ABCC1 [HGNC:51]
   Note: for MDR transport mechanism NJ

1215. ABC transporter
   H2O [cytoplasm] + ATP(4-) [cytoplasm] + Estrone glucuronide [cytoplasm] -> ADP(3-) [cytoplasm] + H+ [cytoplasm] + phosphate [cytoplasm] + Estrone glucuronide [extracellular space]
   Genes: ABCC3 [HGNC:54]
   Evidence: PMID 11850532, 9738950, 9813153
   Note: for bile acid secretion into bile NJ

1216. ethanol reversible transport
   ethanol [extracellular space] <-> ethanol [cytoplasm]

1217. iron (II) transport
   iron(2+) [extracellular space] -> iron(2+) [cytoplasm]
   Evidence: PMID 12440707

1218. folate transport via anion exchange
   H2O [cytoplasm] + folic acid [extracellular space] <-> H2O [extracellular space] + folic acid [cytoplasm]
   Genes: SLC19A1 [HGNC:10937]
   Evidence: PMID 11375437, 14770311

1219. folate transport via anion exchange
   folic acid [extracellular space] + hydroxide ion [cytoplasm] <-> folic acid [cytoplasm] + hydroxide ion [extracellular space]

1220. 5-methyltetrahydrofolate transport via anion exchange
   5-methyltetrahydrofolate(2-) [extracellular space] + hydroxide ion [cytoplasm] <-> 5-methyltetrahydrofolate(2-) [cytoplasm] + hydroxide ion [extracellular space]

1221. 5-methyltetrahydrofolate transport via anion exchange
   H2O [cytoplasm] + 5-methyltetrahydrofolate(2-) [extracellular space] <-> H2O [extracellular space] + 5-methyltetrahydrofolate(2-) [cytoplasm]
   Genes: SLC19A1 [HGNC:10937]
   Evidence: PMID 11375437, 14770311

1222. transport of THF into the protal blood
   5-methyltetrahydrofolate(2-) [cytoplasm] -> 5-methyltetrahydrofolate(2-) [extracellular space]
   Note: 5-methylfolate is found in the portal circulation, so this reaction was added as folate exit from the enterocytes. The transport is carrier proteen mediated, Na+ independant and electro-neutral.

1223. blood group intracellular transport
   III3Fuc-nLc6Cer [extracellular space] <-> III3Fuc-nLc6Cer [cytoplasm]
   Note: unknown mechanism, however these blood groups need to make it to the extracellular surface of cells NJ

1224. blood group intracellular transport
   Lea glycolipid [extracellular space] <-> Lea glycolipid [cytoplasm]
   Note: unknown mechanism, however these blood groups need to make it to the extracellular surface of cells NJ

1225. blood group intracellular transport
   alpha-D-GalNAc-(1->3)-[alpha-L-Fuc-(1->2)]-beta-D-Gal-(1->3)-[alpha-L-Fuc-(1->4)]-beta-D-GlcNAc-(1->3)-beta-D-Gal-(1->4)-beta-D-Glc-(1->1')-Cer [extracellular space] <-> alpha-D-GalNAc-(1->3)-[alpha-L-Fuc-(1->2)]-beta-D-Gal-(1->3)-[alpha-L-Fuc-(1->4)]-beta-D-GlcNAc-(1->3)-beta-D-Gal-(1->4)-beta-D-Glc-(1->1')-Cer [cytoplasm]
   Note: unknown mechanism, however these blood groups need to make it to the extracellular surface of cells NJ

1226. blood group intracellular transport
   alpha-Neu5Ac-(2->3)-beta-D-Gal (1->4)-[alpha-L-Fuc-(1->3)]-beta-D-GlcNAc-(1->3)-beta-D-Gal-(1->4)-beta-D-Glc-(1<->1')-Cer [extracellular space] <-> alpha-Neu5Ac-(2->3)-beta-D-Gal (1->4)-[alpha-L-Fuc-(1->3)]-beta-D-GlcNAc-(1->3)-beta-D-Gal-(1->4)-beta-D-Glc-(1<->1')-Cer [cytoplasm]
   Note: unknown mechanism, however these blood groups need to make it to the extracellular surface of cells NJ

1227. blood group intracellular transport
   IV3-a-Neu5Ac,III4-a-Fuc-Lc4Cer [extracellular space] <-> IV3-a-Neu5Ac,III4-a-Fuc-Lc4Cer [cytoplasm]
   Note: unknown mechanism, however these blood groups need to make it to the extracellular surface of cells NJ

1228. blood group intracellular transport
   alpha-L-Fuc-(1->2)-beta-D-Gal-(1->4)-[alpha-L-Fuc-(1->3)]-beta-D-GlcNAc-(1->3)-beta-D-Gal-(1->4)-beta-D-Glc-(1->1')-Cer [extracellular space] <-> alpha-L-Fuc-(1->2)-beta-D-Gal-(1->4)-[alpha-L-Fuc-(1->3)]-beta-D-GlcNAc-(1->3)-beta-D-Gal-(1->4)-beta-D-Glc-(1->1')-Cer [cytoplasm]
   Note: unknown mechanism, however these blood groups need to make it to the extracellular surface of cells NJ

1229. blood group intracellular transport
   V3Fuc,III3Fuc-nLc6Cer [extracellular space] <-> V3Fuc,III3Fuc-nLc6Cer [cytoplasm]
   Note: unknown mechanism, however these blood groups need to make it to the extracellular surface of cells NJ

1230. blood group intracellular transport
   (Gal)4 (Glc)1 (GlcNAc)3 (LFuc)3 (Cer)1 [extracellular space] <-> (Gal)4 (Glc)1 (GlcNAc)3 (LFuc)3 (Cer)1 [cytoplasm]
   Note: unknown mechanism, however these blood groups need to make it to the extracellular surface of cells NJ

1231. blood group intracellular transport
   (Gal)3 (Glc)1 (GlcNAc)2 (LFuc)3 (Cer)1 [extracellular space] <-> (Gal)3 (Glc)1 (GlcNAc)2 (LFuc)3 (Cer)1 [cytoplasm]
   Note: unknown mechanism, however these blood groups need to make it to the extracellular surface of cells NJ

1232. blood group intracellular transport
   Leb glycolipid [extracellular space] <-> Leb glycolipid [cytoplasm]
   Note: unknown mechanism, however these blood groups need to make it to the extracellular surface of cells NJ

1233. blood group intracellular transport
   Lacto-N-fucopentaosyl III ceramide [extracellular space] <-> Lacto-N-fucopentaosyl III ceramide [cytoplasm]
   Note: unknown mechanism, however these blood groups need to make it to the extracellular surface of cells NJ

1234. blood group intracellular transport
   (Gal)3 (Glc)1 (GlcNAc)1 (LFuc)2 (Cer)1 [extracellular space] <-> (Gal)3 (Glc)1 (GlcNAc)1 (LFuc)2 (Cer)1 [cytoplasm]
   Note: unknown mechanism, however these blood groups need to make it to the extracellular surface of cells NJ

1235. fucgalgbside hs transport
   fucosyl galactosylgloboside [cytoplasm] <-> fucosyl galactosylgloboside [extracellular space]
   Evidence: PMID 8206147
   Note: unknown mechanism for transport - intracellular transport occurs, most details are unknown - see for example Varki glycobiology text or numerous reviews (PMID: 8206147) - extracellular transport is also made available since metabolites can get to outer plasma membrane NJ

1236. galacglcgalgbside hs transport
   Gal-GlcNAc-Gal globoside [cytoplasm] <-> Gal-GlcNAc-Gal globoside [extracellular space]
   Evidence: PMID 8206147
   Note: unknown mechanism for transport - intracellular transport occurs, most details are unknown - see for example Varki glycobiology text or numerous reviews (PMID: 8206147) - extracellular transport is also made available since metabolites can get to outer plasma membrane NJ

1237. blood group intracellular transport
   (Gal)3 (Glc)1 (GlcNAc)1 (LFuc)1 (Cer)1 [extracellular space] <-> (Gal)3 (Glc)1 (GlcNAc)1 (LFuc)1 (Cer)1 [cytoplasm]
   Note: unknown mechanism, however these blood groups need to make it to the extracellular surface of cells NJ

1238. blood group intracellular transport
   (Gal)4 (Glc)1 (GlcNAc)2 (LFuc)1 (Cer)1 [extracellular space] <-> (Gal)4 (Glc)1 (GlcNAc)2 (LFuc)1 (Cer)1 [cytoplasm]
   Note: unknown mechanism, however these blood groups need to make it to the extracellular surface of cells NJ

1239. blood group intracellular transport
   alpha-D-Gal-(1->3)-beta-D-Gal-(1->4)-[alpha-L-Fuc-(1->3)]-beta-D-GlcNAc-(1->3)-[alpha-D-Gal-(1->3)-beta-D-Gal-(1->4)-[alpha-L-Fuc-(1->3)]-beta-D-GlcNAc-(1->6)]-beta-D-Gal-(1->4)-beta-D-GlcNAc-(1->3)-beta-D-Gal-(1->4)-beta-D-Glc-(1<->1')-Cer [extracellular space] <-> alpha-D-Gal-(1->3)-beta-D-Gal-(1->4)-[alpha-L-Fuc-(1->3)]-beta-D-GlcNAc-(1->3)-[alpha-D-Gal-(1->3)-beta-D-Gal-(1->4)-[alpha-L-Fuc-(1->3)]-beta-D-GlcNAc-(1->6)]-beta-D-Gal-(1->4)-beta-D-GlcNAc-(1->3)-beta-D-Gal-(1->4)-beta-D-Glc-(1<->1')-Cer [cytoplasm]
   Note: unknown mechanism, however these blood groups need to make it to the extracellular surface of cells NJ

1240. galgalgalthcrm hs transport
   Gal-Gal-Gal-Gal-Gal-Glc-Cer [cytoplasm] <-> Gal-Gal-Gal-Gal-Gal-Glc-Cer [extracellular space]
   Evidence: PMID 8206147
   Note: unknown mechanism for transport - intracellular transport occurs, most details are unknown - see for example Varki glycobiology text or numerous reviews (PMID: 8206147) - extracellular transport is also made available since metabolites can get to outer plasma membrane NJ